# Daibofuto
KEGG drug D07007

## Properties
  Component: Japanese angelica root, Peony root, Rehmannia root, Astragalus root, Eucommia bark, Ginseng, Achyranthes root, Glycyrrhiza, Jujube, Notopterygium, Cnidium rhizome, Processed aconite root, (Glehnia root | Saposhnikovia root), (Atractylodes rhizome | Atractylodes lancea rhizome), (Processed ginger | Ginger)

## Efficacy
  Analgesic, Anti-inflammatory, Antirheumatic, Gout suppressant

## Classification
  Therapeutic category of drugs in Japan > 5  Crude drugs and Chinese medicine formulations > 52  Traditional Chinese medicines > 520  Traditional Chinese medicines > 5200  Traditional Chinese medicines
  Risk category of Japanese OTC drugs > Second-class OTC drugs > TCM formulas > Daibofuto
  Traditional Chinese Medicine in Japan > Formulas > Formulas for blood > Formulas for replenishing blood
  Traditional Chinese Medicine in Japan > Formulas > Formulas for dampness > Antirheumatic formulas

## Comment
  Therapeutic category: 5200
  Product: D07007<JP>

## Cross-references
  PubChem: 51091349
